Imipenem
KEGG drug group DG01212

Class:
- Antibacterial
- DG01710  beta-Lactam antibiotic
- DG01713  Penicillin skeleton group
- DG01458  Carbapenem

Members:
- D04515  Imipenem (INN)
- D00206  Imipenem (USP); Imipenem hydrate (JP18)
